# C1b-C1c:*-O1a:C1b+P1b-C1b+P1b
KEGG reaction class RC01107 (atom-type changes at the reaction centre, the different atoms and the matched atoms)

[Substrate-product pairs]
* 2-Aminoethylphosphonate / (2-Amino-1-hydroxyethyl)phosphonate

[Reactions]
* 2-Aminoethylphosphonate <=> (2-Amino-1-hydroxyethyl)phosphonate (R04249)
* 2-Aminoethylphosphonate + 2-Oxoglutarate + Oxygen <=> (2-Amino-1-hydroxyethyl)phosphonate + Succinate + CO2 (R10724)

[Pathways]
* Phosphonate and phosphinate metabolism (rn00440)
* Metabolic pathways (rn01100)

[Orthologs]
* 2-aminoethylphosphonate dioxygenase [EC:1.14.11.46] (K21195)
